MNXR105699: Y+LAT2 Utilized transport

Reaction: L-asparagine [side 1] + Na(+) [side 2] + L-phenylalanine [side 2] = L-asparagine [side 2] + Na(+) [side 1] + L-phenylalanine [side 1]
Mass and charge balanced. Transport between compartments.
Compounds:
- L-asparagine (MNXM1107821; chebi:58048), C4H8N2O3, charge 0, SMILES NC(=O)C[C@H]([NH3+])C(=O)[O-]
- Na(+) (MNXM27; chebi:29101), Na, charge 1, SMILES [Na+]
- L-phenylalanine (MNXM741664; chebi:58095), C9H11NO2, charge 0, SMILES [NH3+][C@@H](CC1=CC=CC=C1)C(=O)[O-]

The same reaction in each source database:
- BiGG r1772 (Y+LAT2 Utilized transport): Sodium [cytosol] + L-Phenylalanine [cytosol] + L-Asparagine [extracellular] = L-Asparagine [cytosol] + Sodium [extracellular] + L-Phenylalanine [extracellular]
- VMH r1772: Sodium [extracellular] + L-asparagine [cytosol] + L-phenylalanine [extracellular] => Sodium [cytosol] + L-asparagine [extracellular] + L-phenylalanine [cytosol]
